# signal peptide peptidase-like 2B
KEGG ortholog K09597
Symbol: SPPL2B
EC: 3.4.23.-

[Functional classification]
KEGG Orthology (KO) > Brite Hierarchies > Protein families: metabolism > Peptidases and inhibitors
Peptidases and inhibitors > Aspartic peptidases > Family A22: presenilin family

[Genes in model organisms]
Homo sapiens (human): SPPL2B
Mus musculus (house mouse): Sppl2b
Caenorhabditis elegans (nematode): imp-1
Arabidopsis thaliana (thale cress): SPPL4, SPPL5, SPPL2, SPPL3
Rattus norvegicus (rat): Sppl2b
Danio rerio (zebrafish): sppl2b
Oryza sativa japonica (Japanese rice): OsJ_04526, OsJ_08929, OsJ_22746, OsJ_33780

[References]
Martin L et al. Regulated intramembrane proteolysis of Bri2 (Itm2b) by ADAM10 and SPPL2a/SPPL2b. J Biol Chem 283:1644-52 (2008) doi:10.1074/jbc.M706661200
